Glycerophospholipid metabolism in Mannheimia succiniciproducens (strain KCTC 0769BP / MBEL55E)

Class: Membrane lipid metabolism

Member: Glycerol-3-phosphate dehydrogenase [NAD(P)+], gene gpsA (MS2213), UniProt Q65QE0, EC 1.1.1.94
  dihydroxyacetone phosphate + NADH + H(+) => sn-glycerol 3-phosphate + NAD(+) [RHEA:11092]
  dihydroxyacetone phosphate + NADPH + H(+) => sn-glycerol 3-phosphate + NADP(+) [RHEA:11096]
  Location: Cytoplasm
  Evidence for the pathway: by sequence model
